MNXR110824: 2-bromoacetaldehyde:glutathione S-(formylmethyl)transferase

Reaction: S-(Formylmethyl)glutathione (MNXM1103518) + bromide (MNXM740736) = glutathione (MNXM490899) + 2-Bromoacetaldehyde (MNXM6694)
Mass and charge balanced.
Compounds:
- S-(Formylmethyl)glutathione (MNXM1103518; chebi:34962), C12H19N3O7S, charge 0, SMILES N[C@@H](CCC(=O)N[C@@H](CSCC=O)C(=O)NCC(=O)O)C(=O)O
- bromide (MNXM740736; chebi:15858), Br, charge -1, SMILES [Br-]
- glutathione (MNXM490899; chebi:57925), C10H16N3O6S, charge -1, SMILES [NH3+][C@@H](CCC(=O)N[C@@H](CS)C(=O)NCC(=O)[O-])C(=O)[O-]
- 2-Bromoacetaldehyde (MNXM6694; chebi:34263), C2H3BrO, charge 0, SMILES O=CCBr
EC numbers: 2.5.1.18 (glutathione transferase)

The same reaction in each source database:
- KEGG R07116 (2-bromoacetaldehyde:glutathione S-(formylmethyl)transferase): 2-Bromoacetaldehyde + Glutathione <=> S-(Formylmethyl)glutathione + Hydrobromic acid
- ModelSEED rxn04919 (2-bromoacetaldehyde:glutathione S-(formylmethyl)transferase; 2-Bromoacetaldehyde:glutathione R-transferase; R07116): GSH + 2-Bromoacetaldehyde = H+ + HBr + S-(Formylmethyl)glutathione
- ModelSEED rxn31875 (2-bromoacetaldehyde:glutathione S-(formylmethyl)transferase; 2-Bromoacetaldehyde:glutathione R-transferase; rxn933_v): GSH + 2-Bromoacetaldehyde = H+ + HBr + S-(Formylmethyl)glutathione
- ModelSEED rxn31877 (2-bromoacetaldehyde:glutathione S-(formylmethyl)transferase; 2-Bromoacetaldehyde:glutathione R-transferase; rxn933_p): GSH + 2-Bromoacetaldehyde = H+ + HBr + S-(Formylmethyl)glutathione
- ModelSEED rxn31881 (2-bromoacetaldehyde:glutathione S-(formylmethyl)transferase; 2-Bromoacetaldehyde:glutathione R-transferase; rxn933_r): GSH + 2-Bromoacetaldehyde = H+ + HBr + S-(Formylmethyl)glutathione
- ModelSEED rxn31883 (2-bromoacetaldehyde:glutathione S-(formylmethyl)transferase; 2-Bromoacetaldehyde:glutathione R-transferase; rxn933_m): GSH + 2-Bromoacetaldehyde = H+ + HBr + S-(Formylmethyl)glutathione
- VMH HMR_7100: Reduced glutathione + 2-Bromoacetaldehyde => 2 h + Hydrobromic Acid + S-(Formylmethyl)glutathione
